# PTPRT
Type: protein
Organism: Homo sapiens
Identifier: O14522
Protein name: Receptor-type tyrosine-protein phosphatase T

Targets:
- PTPRT down-regulates the activity of PXN by dephosphorylation at Tyr88. PMID 27447856
- PTPRT down-regulates the activity of STAT3 by dephosphorylation at Tyr705. PMID 17360477